A compound

Properties:
- Formula: (C14H21NO11)n

Reactions:
- Chondroitin <=> this compound (R04104, EC 5.1.3.19)
- 3'-Phosphoadenylyl sulfate + this compound <=> Adenosine 3',5'-bisphosphate + Dermatan 6'-sulfate (R07288, EC 2.8.2.17)
- 3'-Phosphoadenylyl sulfate + this compound <=> Adenosine 3',5'-bisphosphate + Dermatan 4-sulfate (R10873, EC 2.8.2.35)

Pathways:
- Glycosaminoglycan biosynthesis - chondroitin sulfate / dermatan sulfate (map00532)
- Metabolic pathways (map01100)

Networks:
- Glycosaminoglycan biosynthesis (nt06029)

The compound described above: Dermatan
KEGG compound C01490
Also called: Dermatan L-iduronate

Cross-references:
- PubChem: 4660
